survival of motor neuron-related-splicing factor 30
KEGG ortholog K12839
Symbol: SMNDC1, SPF30

Pathways:
- Spliceosome (map03040)

Functional classification:
- KEGG Orthology (KO) > Brite Hierarchies > Protein families: genetic information processing > Spliceosome
- Spliceosome > Complex A > U2 snRNP components > U2 related factors
- Spliceosome > Complex B > U2 snRNP components > U2 related factors
- Spliceosome > Other splicing related proteins > Proteins involved in snRNP biogenesis > Other proteins involved in snRNP biogenesis

Genes in model organisms:
- Homo sapiens (human): SMNDC1
- Mus musculus (house mouse): Smndc1
- Drosophila melanogaster (fruit fly): Spf30
- Caenorhabditis elegans (nematode): smr-1
- Arabidopsis thaliana (thale cress): AT2G02570
- Rattus norvegicus (rat): Smndc1
- Danio rerio (zebrafish): smndc1
- Schizosaccharomyces pombe (fission yeast): spf30
- Oryza sativa japonica (Japanese rice): 4344474

References:
- Rappsilber J et al. SPF30 is an essential human splicing factor required for assembly of the U4/U5/U6 tri-small nuclear ribonucleoprotein into the spliceosome. J Biol Chem 276:31142-50 (2001) doi:10.1074/jbc.M103620200
